Klra23 (MGI:MGI:1930932)
GO-CAM causal activity model. Organism: Mus musculus.

Other statements:
- Klra23 (located in plasma membrane) [author statement supported by traceable reference: PMID 11290784]